SNX1-SNX32 sorting nexin complex
Type: complex
Organism: Homo sapiens
Identifier: SIGNOR-C701
Members: SNX32, SNX1

Targets:
- SNX1-SNX32 sorting nexin complex (complex) up-regulates Neurite_outgrowth (phenotype) (indirect). PMID 37158588